A compound

## Properties
Formula: C19H17NO2S
Exact mass: 323.0980
Mol weight: 323.41

## Classification
Prodrugs [br08324.html]

Name of this compound: Tazarotenic acid
KEGG compound C21518
Also called: AGN 190299

## Cross-references
CAS: 118292-41-4
PubChem: 336445156
